Caption: Pathway candidate 2. Synthesis of geranyl pyrophosphate via the non-mevalonate pathway
Paper: Network design and analysis for multi-enzyme biocatalysis. Lisa Katharina Blaß, et al. BMC Bioinformatics. 2017;18:366. PMC5553788, F5
Pathway figure: Pathway candidate 2
